Glycine biosynthesis in Streptococcus pyogenes serotype M18 (strain MGAS8232)

Class: Amino-acid biosynthesis

Sub-pathway: glycine from L-serine
Step 1 of 1: Serine hydroxymethyltransferase, gene glyA (spyM18_1105), UniProt Q8P122, EC 2.1.2.1
  (6R)-5,10-methylene-5,6,7,8-tetrahydrofolate + glycine + H2O = (6S)-5,6,7,8-tetrahydrofolate + L-serine [RHEA:15481]
  Cofactors: pyridoxal 5'-phosphate
  Location: Cytoplasm
  Evidence for the pathway: by sequence model
